Regulated entity: MEOX2
Type: protein
Organism: Homo sapiens
Identifier: P50222
Protein name: Homeobox protein MOX-2

Curated causal relations that act on it:
PAX1 (Paired box protein Pax-1) up-regulates the activity of MEOX2 by binding.
  Evidence (PMID 11423130; in vitro): We show that Mox1 and Mox2 proteins are capable of interacting with Pax1 and Pax3. We propose that the Mox family of homeodomain proteins participates in the molecular signaling network regulating the diverse events of somite development through the physical interaction with the Pax1 and Pax3 members of the Pax family.

PAX3 (Paired box protein Pax-3) up-regulates the activity of MEOX2 by binding.
  Evidence (PMID 11423130; in vitro): We show that Mox1 and Mox2 proteins are capable of interacting with Pax1 and Pax3. We propose that the Mox family of homeodomain proteins participates in the molecular signaling network regulating the diverse events of somite development through the physical interaction with the Pax1 and Pax3 members of the Pax family.

RNF10 (E3 ubiquitin-protein ligase RNF10) up-regulates the activity of MEOX2 by binding.
  Evidence (PMID 16335786; Mus musculus, NIH-3T3 cell): RFN10 co-immunoprecipitates with MEOX2. RNF10 potentiates MEOX2 transcriptional activation

miR221 (microRNA) down-regulates the quantity of MEOX2.
  Evidence (PMID 20819939; Mus musculus): We show that miR-1 and miR-206 facilitate satellite cell differentiation by restricting their proliferative potential. We identify Pax7 as one of the direct regulatory targets of miR-1 and miR-206. Inhibition of miR-1 and miR-206 substantially enhances satellite cell proliferation and increases Pax7 protein level in vivo

ZEB2 (Zinc finger E-box-binding homeobox 2) represses the expression of MEOX2 by transcriptional regulation.
  Evidence (PMID 20516212; Homo sapiens): ZEB2 represses GAX transcription through multiple up- stream consensus binding sites.